Pathway figure: Respiratory metabolism and calorie restriction relieve persistent endoplasmic reticulum stress induced by calcium shortage in yeast
Paper: Respiratory metabolism and calorie restriction relieve persistent endoplasmic reticulum stress induced by calcium shortage in yeast. Stefano Busti, et al. Sci Rep. 2016;6:27942. PMC4910072, F2
Candidate Homo sapiens genes, from OCR of the figure and alias matching: SCD, ENG, HK2, CENPK, TEF

Caption: (a) Glucose consumption and ethanol production rates were determined in cells grown overnight in either SCD or SCDCd media and resuspended in medium containing 50 mM glucose at a final density of about 4*106 cells/mL. A glucose-to-ethanol ratio close to 2 moles of ethanol produced per moles of glucose consumed (the maximum theoretical value) indicates a mostly fermentative metabolism. Values are means ± SDs of three biological replicates. (b) Alterations in the proteomic and metabolomic profiles of cells grown under calcium shortage in 2% glucose medium (SCDCd). Changes in protein or mRNA levels were evaluated by 2D-page or qRT-PCR, respectively. Increase/decrease under calcium shortage are red/green colored; grey indicates no significant change. A colored box indicates transcriptional regulation under calcium shortage. Proteins whose expression changes under calcium shortage are colored. Blue lines indicate reactions specific for the gluconeogenic pathway. Orange lines indicate reactions specific for the glyoxylate cycle. (c) Cellular suspensions of CEN.PK2-1C cells were serially diluted and spotted on SC and SCCd media plates supplemented with the indicated carbon sources. (d) Cell viability under calcium shortage during exponential growth in liquid media on the indicated carbon source, as evaluated by cytofluorimetric analysis. Values are means ± SDs of two biological replicates (*p < 0.05, two-tailed t-test). (e,f) Log-phase W303-1A cells cultivated in SCD medium containing 2% (w/v) glucose were shifted in either SC or SCCd media supplemented with 0.05% (w/v) glucose (calorie restriction). Cell density (d) and cell viability (e) are shown. A representative experiment out of three performed is shown. (g) Cell viability under calcium shortage for mutants with reduced hexokinase, sugar uptake and pyruvate kinase activity, as evaluated by cytofluorimetric analysis. Values are means ± SDs of three biological replicates (*p < 0.05, two-tailed t-test).
